RGS16 (regulator of G-protein signaling 16)
Signalling relations curated in SPIKE. Organism: Homo sapiens.

Upstream: TP53 activates (+) RGS16 by transcription regulation [Buckbinder 1997, PMID 9223279]
Interacts with: EGFR [PMID 11602604]; GNA13 (IP) [PMID 16189514]